A KEGG ortholog group

Functional classification
  KEGG Orthology (KO) > Brite Hierarchies > Protein families: genetic information processing > Membrane trafficking
  Membrane trafficking > Endosome - Lysosome transport > Rab GTPases and associated proteins > Rab associated proteins

This ortholog is TBC1 domain family member 2A.
KEGG ortholog K20165
Symbol: TBC1D2

Genes in model organisms
  Homo sapiens (human): TBC1D2
  Mus musculus (house mouse): Tbc1d2
  Rattus norvegicus (rat): Tbc1d2
  Danio rerio (zebrafish): tbc1d2

Cross-references
  GO: 0045296 0005096 0017137

References
  Frasa MA et al. Armus is a Rac1 effector that inactivates Rab7 and regulates E-cadherin degradation. Curr Biol 20:198-208 (2010) doi:10.1016/j.cub.2009.12.053
